Caption: The balance between saccharolytic and proteolytic fermentation as influenced by the ratio of carbohydrates to protein, and its impact on gut health and disease progression. A high proportion of carbohydrates helps regulate the fermentation of protein and butyrate, thus exerting a beneficial influence on intestinal health, including increasing the expression of antimicrobial peptides and mucins, inhibiting the growth of harmful bacteria, and reducing the expression of pro-inflammatory factors. In contrast, high protein intake is dominated by protein fermentation, which produces harmful metabolites, such as BCFA. Elevated BCFA levels are associated with diseases such as obesity, diabetes, and Alzheimer’s disease. The catabolic intermediate of valine, 3-HIB, promotes the accumulation of lipids in muscle, thereby triggering insulin resistance. Furthermore, elevated BCFA concentrations have been linked to reduced glycine levels, with this alteration exhibiting a positive correlation with insulin resistance. High levels of BCFA can also stimulate the mTOR signaling pathway, which can subsequently induce oxidative stress and inflammatory responses. Furthermore, it can also lead to impaired hypothalamic insulin signaling, and exacerbate the hyperphosphorylation of Tau in Alzheimer’s disease (AD) patients. Antimicrobial peptide (AMP); Secretory immunoglobulin A (SIgA); 3-hydroxyisobutyric acid (3-HIB); microtubule-associated protein Tau (Tau)
Paper: A Review of Nutritional Regulation of Intestinal Butyrate Synthesis: Interactions Between Dietary Polysaccharides and Proteins. Meiyu Yuan, et al. Foods. 2025 Nov;14(21). PMC12607390, F4
Pathway figure: Balance between saccharolytic and proteolytic fermentation as influenced by the ratio of carbohydrates to protein, and its impact on gut health and disease progression
